Caption: Biosynthetic pathway of plant sterols.
Paper: Brassinosteroid Deficiency Due to Truncated Steroid 5α-Reductase Causes Dwarfism in the lk Mutant of Pea. Takahito Nomura, et al. Plant Physiol. 2004 Aug;135(4):2220-2229. PMC520792, F3
Pathway figure: Biosynthetic pathway of plant sterols
